Organism: Salmonella typhi

Sub-pathway: agmatine from L-arginine
Step 1 of 1: Biosynthetic arginine decarboxylase, gene speA (STY3240), UniProt P60658, EC 4.1.1.19
  L-arginine + H(+) = agmatine + CO2 [RHEA:17641]
  Cofactors: Mg(2+), pyridoxal 5'-phosphate
  Function: Catalyzes the biosynthesis of agmatine from arginine.
  Evidence for the pathway: by sequence model

Pathway: agmatine biosynthesis (amine and polyamine biosynthesis) in Salmonella typhi.
